EC 3.4.21.50: lysyl endopeptidase (BRENDA) (part 2 of 2)
Reaction: Preferential cleavage: Lys-/-, including -Lys-/-Pro-

Kozhukh, G.V.; Hagihara, Y.; Kawakami, T.; Hasegawa, K.; Naiki, H.; Goto, Y. Investigation of a peptide responsible for amyloid fibril formation of beta2-microglobulin by Achromobacter protease I (2002), J. Biol. Chem., 277, 1310-1315.
Organisms: Achromobacter lyticus
Substrates and products: recombinant beta2-microglobulin + H2O -> ? (product: production of nine peptides: K1 (Glu4-Lys6), K2 (Ile7-lys19), K3 (Ser20-Lys41), K4 (Asn42-Lys48), K5 (Val49-Lys58), K6 (Asp59-Lys75), K7 (Asp76-Lys91), K8 (Ile92-Lys94), and K9 (Trp95-Met99). K3 and K7 are linked by a disulfide bond between Cys25 and Cys80)

Chohnan, S.; Shiraki, K.; Yokota, K.; Ohshima, M.; Kuroiwa, N.; Ahmed, K.; Masaki, T.; Sakiyama, F. A second lysine-specific serine protease from Lysobacter sp. strain IB-9374 (2004), J. Bacteriol., 186, 5093-5100.
Organisms: Lysobacter sp., Lysobacter sp. IB-9374
Protein: lepB (Q8GQZ0) (isoform LepB) [Lysobacter sp., Lysobacter sp. IB-9374]
Substrates and products: benzoyl-L-Lys-4-nitroanilide + H2O -> benzoyl-L-Lys + 4-nitroaniline [Lysobacter sp., Lysobacter sp. IB-9374]; Glucagon + H2O -> ? (specific hydrolysis of lysyl peptide bond) [Lysobacter sp., Lysobacter sp. IB-9374]; L-Lys-4-nitroanilide + H2O -> L-Lys + 4-nitroaniline (slow reaction) [Lysobacter sp., Lysobacter sp. IB-9374]
Inhibitors (-): diisopropyl fluorophosphate [Lysobacter sp.]; Guanidine-HCl (0.1 M, 20 min, 72% loss of activity) [Lysobacter sp.]; N-tosyl-L-Lys chloromethylketone [Lysobacter sp.]; sodium dodecylsulfate (0.1%, 20 min, 70% loss of activity) [Lysobacter sp.]; Urea (4 M, 20 min, 80% loss of activity) [Lysobacter sp.]
Specific activity: 4.3 µmol/min/mg (pH 9.2, 30°C) [Lysobacter sp.]
Post-translational modification: proteolytic modification (sequence contains a prepetide of 20 amino acids, a propeptide of 184 amino acids and a mature enzyme of 274 amino acids with a C-terminal extension peptide of 200 amino acids) [Lysobacter sp.]
Subunits: x * 32000, SDS-PAGE [Lysobacter sp.]; isozyme of LepA, can fold into a three-dimensional structure quite similar to LepA [Lysobacter sp.]
Molecular weight: 32000 Da (x * 32000, SDS-PAGE) [Lysobacter sp.]
pH range: 7-10 (more than 50% of maximum activity in this range) [Lysobacter sp.]
Temperature optimum: 40 °C [Lysobacter sp.]
pH stability: 4-11 (4°C, stable for at least 24 h) [Lysobacter sp.]
Thermal stability: 30 °C (moderately stable up to) [Lysobacter sp.]

Marquart, M.E.; Dajcs, J.J.; Caballero, A.R.; Thibodeaux, B.A.; OCallaghan, R.J. Calcium and magnesium enhance the production of Pseudomonas aeruginosa protease IV , a corneal virulence factor (2005), Med. Microbiol. Immunol., 194, 39-45.
Organisms: Pseudomonas aeruginosa, Pseudomonas aeruginosa PA103
Protein: enzyme activity increases upon growth in media supplemented with Ca2+ or Mg2+ [Pseudomonas aeruginosa]
Natural substrates and products: the enzyme is a corneal virulence factor of Pseudomonas aeruginosa [Pseudomonas aeruginosa, Pseudomonas aeruginosa PA103]
Substrates and products: casein + H2O -> ? [Pseudomonas aeruginosa, Pseudomonas aeruginosa PA103]; tosyl-Gly-Pro-Lys-4-nitroanilide + H2O -> tosyl-Gly-Pro-Lys + 4-nitroaniline (a chromogenic substrate) [Pseudomonas aeruginosa, Pseudomonas aeruginosa PA103]
Metals and ions: Ca2+ (enhances the enzyme production in strain PA103) [Pseudomonas aeruginosa]; Mg2+ (enhances the enzyme production in strain PA103) [Pseudomonas aeruginosa]; no effects by Cl- [Pseudomonas aeruginosa]
Inhibitors (-): tosyl-L-lysine chloromethylketone (i.e. TLCK) [Pseudomonas aeruginosa]
Temperature optimum: 37 °C (assay at) [Pseudomonas aeruginosa]
Application: medicine (following infection with Pseudomonas aeruginosa, Ca2+ increase in the cornea can favor production of enzyme, which has been associated with corneal damage) [Pseudomonas aeruginosa]
Names used: caseinase [Pseudomonas aeruginosa]; lysine endoproteinase [Pseudomonas aeruginosa]; protease IV [Pseudomonas aeruginosa]

Malloy, J.L.; Veldhuizen, R.A.; Thibodeaux, B.A.; O'Callaghan, R.J.; Wright, J.R. Pseudomonas aeruginosa protease IV degrades surfactant proteins and inhibits surfactant host defense and biophysical functions (2005), Am. J. Physiol. Lung Cell Mol. Physiol., 288, L409-L418.
Organisms: Pseudomonas aeruginosa, Pseudomonas aeruginosa PA103-29
Natural substrates and products: the enzyme inhibits four host cell surfactant-associated proteins designated SP-A, SP-B, SP-C, and SP-D, degradation of SPs by protease IV inhibits their ability to enhance bacterial association with alveolar macrophages, overview [Pseudomonas aeruginosa, Pseudomonas aeruginosa PA103-29]
Substrates and products: tosyl-Gly-Pro-Lys-4-nitroanilide + H2O -> tosyl-Gly-Pro-Lys + 4-nitroaniline (a chromogenic substrate) [Pseudomonas aeruginosa, Pseudomonas aeruginosa PA103-29]
Specific activity: pathogen-host surface activity analysis, overview [Pseudomonas aeruginosa]
Subunits: x * 30000, about, SDS-PAGE [Pseudomonas aeruginosa]
Molecular weight: 30000 Da (x * 30000, about, SDS-PAGE) [Pseudomonas aeruginosa]
Temperature optimum: 25-37 °C (assay at) [Pseudomonas aeruginosa]
Purification: native enzyme from strain PA103-29 by ion exchange chromatography and gel filtration, or from strain PAO1-B1 supernatants by ultrafiltration, anion exchange and hydrophobic interaction chromatography [Pseudomonas aeruginosa]
Names used: protease IV [Pseudomonas aeruginosa]

Hsu, J.L.; Huang, S.Y.; Chen, S.H. Dimethyl multiplexed labeling combined with microcolumn separation and MS analysis for time course study in proteomics (2006), Electrophoresis, 27, 3652-3660.
Organisms: Homo sapiens
Substrates and products: Denatured hemoglobin + H2O -> ?; native hemoglobin + H2O -> ?
Application: biotechnology (Lys C is used for protein digestion to yield at least two labeling sites with a mass difference of 4 Da. Dimethyl multiplex labelled peptides are analysed by MALDI-TOF. This technique enables investigating time course or dosage dependence of protein expressions.)
Names used: endoproteinase; Lys-C; Lysyl endopeptidase

Hajkova, D.; Rao, K.C.; Miyagi, M. pH dependency of the carboxyl oxygen exchange reaction catalyzed by lysyl endopeptidase and trypsin (2006), J. Proteome Res., 5, 1667-1673.
Organisms: Achromobacter lyticus
Substrates and products: N-acetyl-L-lysine + H2O -> N-acetyl-L-lysine + H2O (product: incorporation of O18 atom into the carboxyl group)
KM: 1.59 mM for N-acetyl-L-lysine (pH 9, rate of carboxyl oxygen exchange reaction by Lys-C is accelerated at acidic pH conditions.)
pH optimum: 5 (for carboxyl oxygen exchange activity); 8 (for amidase activity)
Application: biotechnology (Lys C is used to incorporate two 18O atoms into the carboxyl termini of peptides for proteomics)
Names used: Lys-C; Lysyl endopeptidase

Luo, X.; Bathgate, R.A.; Zhang, W.J.; Liu, Y.L.; Shao, X.X.; Wade, J.D.; Guo, Z.Y. Design and recombinant expression of insulin-like peptide 5 precursors and the preparation of mature human INSL5 (2010), Amino Acids, 39, 1343-1352.
Organisms: synthetic construct
Substrates and products: single-chain human insulin-like peptide 5 precursor + H2O -> two-chain human insulin-like peptide 5 (endoproteinase Lys-C can cleave the peptide bond at the C-terminal side of lysine residues)
Names used: endoproteinase Lys-C; Lys-C endoproteinase

Ahmad, M.; Benjakul, S. Extraction and characterisation of pepsin-solubilised collagen from the skin of unicorn leatherjacket (Aluterus monocerous) (2010), Food Chem., 120, 817-824.
Organisms: Achromobacter lyticus
Substrates and products: albacore tuna pepsin-solubilised collagen + H2O -> ?; the peptide maps of different pepsin-solubilised collagens hydrolysed by lysyl endopeptidase are different, suggesting that there may be some differences in their primary structures, especially the alpha-helix strand, in terms of sequence as well as amino acid composition; porcine pepsin-solubilised collagen + H2O -> ? (is more resistant to hydrolysis compared with albacore tuna pepsin-solubilised collagen); yellowfin tuna pepsin-solubilised collagen + H2O -> ? (undergoes hydrolysis to the highest extent)
Function: physiological function (characterisation of pepsin-solubilised collagen from the skin of unicorn leatherjacket Aluterus monocerous by lysyl endopeptidase)
Names used: Lysyl endopeptidase

Zhang, J.; Liu, H.; Katta, V. Structural characterization of intact antibodies by high-resolution LTQ Orbitrap mass spectrometry (2010), J. Mass Spectrom., 45, 112-120.
Organisms: synthetic construct
Substrates and products: Chinese hamster ovary-expressed monoclonal antibody subjected to limited digestion using the endoproteinase Lys-C and reduced to generate Fab heavy chain, single chain Fc and light chain fragments (ca. 25 kDa each)
Application: analysis (middle-down approach, where the antibody is subjected to limited digestion using the endoproteinase Lys-C, is potentially useful for the accurate, sensitive and routine characterization of recombinant antibodies)
Names used: endoproteinase Lys-C

Kittiphattanabawon, P.; Benjakul, S.; Visessanguan, W.; Shahidi, F. Isolation and characterization of collagen from the cartilages of brownbanded bamboo shark (Chiloscyllium punctatum) and blacktip shark (Carcharhinus limbatus) (2010), LWT-Food Sci. Technol., 43, 792-800.
Organisms: Achromobacter lyticus
Substrates and products: acid soluble collagen + H2O -> ? (from the cartilages of brownbanded bamboo shark Chiloscyllium punctatum and blacktip shark Carcharhinus limbatus); peptide maps of those collagens from both shark species digested by lysyl endopeptidase are different and are completely different from those of type I collagen from calf skin: calf skin collagen is more susceptible to hydrolysis by lysyl endopeptidase than acid soluble collagen or pepsin soluble collagen from both shark cartilages, possibly due to the higher amount of lysine residues in calf skin collagen; pepsin soluble collagen + H2O -> ? (from the cartilages of brownbanded bamboo shark Chiloscyllium punctatum and blacktip shark Carcharhinus limbatus); Type I collagen + H2O -> ? (from calf skin)
Names used: Lysyl endopeptidase

Amini, A. Rapid identification of somatropin by peptide-mass fingerprinting, using MALDI-TOF mass spectrometry (2009), Pharmeur. Sci. Notes, 2009, 11-16.
Organisms: synthetic construct
Substrates and products: somatropin + H2O -> ? (protein digested with either trypsin or endoproteinase Lys-C prior to MALDI-MS analysis as a rapid method based on MALDI-TOF-MS peptide mass finger printing for identification of somatropin: sequence coverage obtained from individual trypsin and Lys-C is 79% and 60%, respectively, sequence coverage of both maps together is 98%)
Names used: endoproteinase Lys-C; Lys-C

Ito, L.; Shiraki, K.; Uchida, T.; Okumura, M.; Yamaguchi, H. Crystallization and preliminary crystallographic analysis of Achromobacter protease I mutants (2010), Acta Crystallogr. Sect. F, 66, 1531-1532.
Organisms: Achromobacter lyticus
Protein: P15636
Variants: H210S (crystallization data. Optimum pH value shifts from around pH 9 of wild-type to approximately pH 7, while retaining high activity); W169F (crystallization data. Optimum pH value shifts from around pH 9 of wild-type to approximately pH 7, while retaining high activity)
Crystal structure: mutants H210S and W169F, to 2.0 and 2.3 A resolution, respectively

Patel, P.A.; Ledeboer, N.A.; Ginocchio, C.C.; Condon, S.; Bouchard, S.; Qin, P.; Karchmer, T.; Peterson, L.R. Performance of the BD GeneOhm MRSA achromopeptidase assay for real-time PCR detection of methicillin-resistant Staphylococcus aureus in nasal specimens (2011), J. Clin. Microbiol., 49, 2266-2268.
Organisms: Achromobacter lyticus
Application: analysis (development of an achromopeptidase lysis procedure for high-volume testing and preparation of samples for PCR detection of methicillin-resistant Staphylococcus aureus. The BD GeneOhm MRSA kit method shows a sensitivity of 92.0%, specificity of 94.6%, positive predictive value of 75.4%, and negative predictive value of 98.5%. The assay is an accurate and rapid test for detection of MRSA colonization)

Ohnishi, Y.; Masaki, T.; Yamada, T.; Kurihara, K.; Tanaka, I.; Niimura, N. A preliminary neutron diffraction analysis of Achromobacter protease I (2010), J. Phys. Conf. Ser., 251, 012032.
Organisms: Achromobacter lyticus, Achromobacter lyticus M497-1
Substrates and products: neutron structure analysis of catalytic triad with Trp169 and His210. His57 is double protonated and forms hydrogen bonds to Ser194Ogamma and Asp113Odelta1, Odelta2. Resolution of data 2.0 A [Achromobacter lyticus, Achromobacter lyticus M497-1]
Crystal structure: neutron structure analysis of catalytic triad with Trp169 and His210. His57 is double protonated and forms hydrogen bonds to Ser194Ogamma and Asp113Odelta1, Odelta2. Resolution of data 2.0 A [Achromobacter lyticus]

Kishimoto, T.; Kondo, J.; Takai-Igarashi, T.; Tanaka, H. Accurate mass comparison coupled with two endopeptidases enables identification of protein termini (2011), Proteomics, 11, 485-489.
Organisms: Achromobacter lyticus
Source tissue: commercial preparation
Application: analysis (method for identification of both the amino and the carboxyl termini of proteins. The method independently uses two proteases, Lys-C and peptidyl-Lys metalloendopeptidase Lys-N, to digest proteins, followed by LC-MS/MS analysis of the two digests. Terminal peptides can be identified as the amino terminal peptide of a protein in Lys-C digest is one lysine residue mass heavier than that in Lys-N digest, the carboxyl terminal peptide in Lys-N digest is one lysine residue mass heavier than that in Lys-C digest, and all internal peptides give exactly the same molecular masses in both the Lys-C and the Lys-N digest, although amino acid sequences of Lys-C and Lys-N peptides are different. Acetylation on N-terminus and protein isoforms, which have different termini, is also determined)

Nonaka, M.; Shoji, M.; Kadowaki, T.; Sato, K.; Yukitake, H.; Naito, M.; Nakayama, K. Analysis of a Lys-specific serine endopeptidase secreted via the type IX secretion system in Porphyromonas gingivalis (2014), FEMS Microbiol. Lett., 354, 60-68.
Organisms: Porphyromonas gingivalis
Protein: PGN_1416 (B2RKP0) (strain ATCC 33277; diverse strains, i.e. ATCC 33277, W83, TDC60, TDC117, TDC275, GAI7802, SU63 and HG66, gene PGN_1416)
Substrates and products: Boc-Val-Leu-Lys-7-amido-4-methylcoumarin + H2O -> Boc-Val-Leu-Lys + 7-amino-4-methylcoumarin; Boc-Phe-Ser-Arg-7-amido-4-methylcoumarin is a poor substrate; the enzyme has a Lys-specific serine endopeptidase activity and requires processing by cysteine protease Rgp for its activation
Activators (+): EDTA; pepstatin (slight activation)
Inhibitors (-): antipain; chymostatin; leupeptin; no inhibition by pepstatin and EDTA; N-tosyl-L-Lys chloromethyl ketone (TLCK)
Localisation: cell surface (the enzyme is secreted by the type IX secretion system, T9SS, and anchored onto the cell surface by binding to A-LPS); extracellular (the enzyme is secreted by the type IX secretion system, T9SS, and anchored onto the cell surface by binding to A-LPS); blockage of the type IX secretion system, T9SS, leads to localization of the enzyme in the outer membrane, subcellular localization study overview
Post-translational modification: proteolytic modification (the PGN_1416 protein activation requires processing by cysteine protease Rgp)
pH optimum: 9.2 (assay at)
Temperature optimum: 37 °C (assay at)
Cloning: gene PGN_1416, DNA and amino acid sequence determination and analysis, sequence comparisons, recombinant expression in Escherichia coli strain BL21(DE3)
Names used: Lys-specific serine endopeptidase

Gorman, M.A.; Seers, C.A.; Michell, B.J.; Feil, S.C.; Huq, N.L.; Cross, K.J.; Reynolds, E.C.; Parker, M.W. Structure of the lysine specific protease Kgp from Porphyromonas gingivalis, a target for improved oral health (2015), Protein Sci., 24, 162-166.
Organisms: Porphyromonas gingivalis, Porphyromonas gingivalis W50
Protein: gene kgp [Porphyromonas gingivalis, Porphyromonas gingivalis W50]
Inhibitors (-): N-tosyl-L-Lys chloromethyl ketone (TLCK, a covalently Cys477-bound inhibitor) [Porphyromonas gingivalis]
Function: the enzyme has a hemagglutininadhesin domain in the polypeptide region C-terminal to the catalytic domains, three-dimensional crystal structure of enzyme Kgp. The conserved acidic residue Asp388 may play a role in the catalytic mechanism. A chain of three welldefined water molecules that acts as H-bond acceptors in their interactions with the Nf of the lysine. The other end of this H-bonded chain of water molecules is in turn H-bonded to the backbone carbonyl oxygen of Asp516, structure-function analysis, overview [Porphyromonas gingivalis]; physiological function (gingipains, the principle virulence factors of Porphyromonas gingivalis are multidomain, cell-surface proteins containing a cysteine protease domain. The lysine specific gingipain, Kgp, is a critical virulence factor of Porphyromonas gingivalis) [Porphyromonas gingivalis]
Localisation: cell surface [Porphyromonas gingivalis]; extracellular [Porphyromonas gingivalis]
Variants: generation of a Gly681-Ala710 deletion mutant [Porphyromonas gingivalis]; Q520S (site-directed mutagenesis, the mutant shows altered substrate binding compared to the wild-type enzyme) [Porphyromonas gingivalis]
Subunits: three-dimensional crystal structure of enzyme Kgp [Porphyromonas gingivalis]
Crystal structure: purified recombinant enzyme, sitting drop vapor diffusion method, mixing of equal volumes of 0.001 ml of protein with reservoir solution containing 27% PEG 4000, 100 mM sodium acetate, pH 5.0, and 0.2 M ammonium sulfate, equilibration over 0.5 ml of reservoir solution, one week, X-ray diffraction structure determination and analysis at 1.6 A resolution, molecular replacement/heavy atom derivatization [Porphyromonas gingivalis]
Cloning: recombinant expression of Gly681-Ala710 deletion mutant in Porphyromonas gingivalis strain ECR368, release of enzyme Kgp catalytic domain in soluble form into the culture supernatant [Porphyromonas gingivalis]
Names used: KGP [Porphyromonas gingivalis]; lysine specific gingipain [Porphyromonas gingivalis]; lysine specific protease [Porphyromonas gingivalis]

Achour, B.; Barber, J. The activities of Achromobacter lysyl endopeptidase and Lysobacter lysyl endoproteinase as digestive enzymes for quantitative proteomics (2013), Rapid Commun. Mass Spectrom., 27, 1669-1672.
Organisms: Achromobacter lyticus, Lysobacter enzymogenes
Protein: P15636 (gene lysC) [Achromobacter lyticus]; Q7M135 (gene lysC) [Lysobacter enzymogenes]
Substrates and products: 50S ribosomal protein L7/L12 + H2O -> ? (cleavage into 5 peptide fragments) [Achromobacter lyticus, Lysobacter enzymogenes]; 6-phosphogluconate dehydrogenase + H2O -> ? (cleavage into 6 peptide fragments) [Lysobacter enzymogenes]; 6-phosphogluconate dehydrogenase + H2O -> ? (cleavage into 7 peptide fragments) [Achromobacter lyticus]; acyl carrier protein + H2O -> ? (cleavage into 3 peptide fragments) [Achromobacter lyticus, Lysobacter enzymogenes]; chaperone protein DNA kinase + H2O -> ? (cleavage into 10 peptide fragments) [Achromobacter lyticus]; chaperone protein DNA kinase + H2O -> ? (cleavage into 9 peptide fragments) [Lysobacter enzymogenes]; elongation factor G + H2O -> ? (cleavage into 5 peptide fragments) [Lysobacter enzymogenes]; elongation factor G + H2O -> ? (cleavage into 8 peptide fragments) [Achromobacter lyticus]; elongation factor Tu + H2O -> ? (cleavage into 5 peptide fragments) [Lysobacter enzymogenes]; elongation factor Tu + H2O -> ? (cleavage into 7 peptide fragments) [Achromobacter lyticus]; enolase + H2O -> ? (cleavage into 4 peptide fragments) [Achromobacter lyticus, Lysobacter enzymogenes]; fructose-bisphosphate aldolase class 2 + H2O -> ? (cleavage into 4 peptide fragments) [Lysobacter enzymogenes]; fructose-bisphosphate aldolase class 2 + H2O -> ? (cleavage into 5 peptide fragments) [Achromobacter lyticus]; glyceraldehyde-3-phosphate dehydrogenase A + H2O -> ? (cleavage into 5 peptide fragments) [Achromobacter lyticus]; glyceraldehyde-3-phosphate dehydrogenase A + H2O -> ? (cleavage into 6 peptide fragments) [Lysobacter enzymogenes]; the enzyme is specific for the C-terminal side of lysine residues, protein and peptide digestion efficiency, usage of quantitative mass spectrometry, analysis of miscleavage and non-cleavage, overview [Achromobacter lyticus, Lysobacter enzymogenes]; phosphoglycerate kinase + H2O -> ? (cleavage into 4 peptide fragments) [Achromobacter lyticus, Lysobacter enzymogenes]
Metals and ions: Ca2+ (required) [Achromobacter lyticus, Lysobacter enzymogenes]
Function: evolution (the enzyme belongs to the family of serine proteases) [Achromobacter lyticus, Lysobacter enzymogenes]; the additional disulfide bond (Cys6-Cys216) in the structure of lysyl endopeptidases, compared to trypsin, is thought to be responsible for their optimum activity at basic pH-values, 8.5-10.7, and their high resistance to denaturants [Achromobacter lyticus, Lysobacter enzymogenes]
Source tissue: commercial preparation [Achromobacter lyticus]
Molecular weight: 30000 Da (about) [Achromobacter lyticus, Lysobacter enzymogenes]
pH optimum: 8 (assay at) [Achromobacter lyticus, Lysobacter enzymogenes]
Temperature optimum: 30 °C (assay at) [Achromobacter lyticus]; 37 °C (assay at) [Lysobacter enzymogenes]
Application: analysis (the enzyme is attractive for the proteolytic generation of peptides to be analyzed by mass spectrometry, usage in quantitative mass spectrometry, overview. It can be used in the presence of protein denaturants which allow better access to cleavage sites and hence better proteolysis. The enzyme has advantages over trypsin, namely, reduced missed cleavage (because KR and RK are cleaved specifically), tolerance to denaturants and requirement for only a single labelled amino acid in experiments using isotopic labelling) [Achromobacter lyticus, Lysobacter enzymogenes]
Names used: Achromobacter lysyl endopeptidase [Achromobacter lyticus]; Lys-C [Achromobacter lyticus, Lysobacter enzymogenes]; Lysobacter lysyl endoproteinase [Lysobacter enzymogenes]

Li, Q.; Feng, Y.; Tan, M.-J.; Zhai, L.-H. Evaluation of endoproteinase Lys-C/trypsin sequential digestion used in proteomics sample preparation (2017), Chin. J. Anal. Chem., 45, 316-321 .
Organisms: Homo sapiens
Substrates and products: endoproteinase lysine-C (Lys-C) can specifically identify and cleave C-terminal lysine with high efficiency and specificity; endoproteinase lysine-C (Lys-C)/trypsin sequential digestion can be used in human 293T cell proteomics sample preparation, evaluation of the advantages of Lys-C/trypsin sequential digestion over trypsin digestion in solution conditions in different aspects, method optimzation, 2 M urea and trypsin in 50:1 or 100:1 ratio, overview. The peptides obtained by sequential digestion are of proper length and can be easily extracted from the gel so as to be more suitable for mass spectrometric identification
Inhibitors (-): Urea (Lys-C has enzymatic activity even under strong denaturing conditions, e.g. 8 M urea)
Source tissue: HEK-293T cell; renal epithelial cell
pH optimum: 8 (assay at)
Temperature optimum: 37 °C (assay at)
Stability: enzyme Lys-C has enzymatic activity even under strong denaturing conditions, e.g. 8 M urea
Application: analysis (endoproteinase lysine-C (Lys-C)/trypsin sequential digestion can be used in human 293T cell proteomics sample preparation, evaluation of the advantages of Lys-C/trypsin sequential digestion over trypsin digestion in solution conditions in different aspects, method optimzation, overview)
Names used: endoproteinase lysine-C; Lys-C

Stressler, T.; Eisele, T.; Meyer, S.; Wangler, J.; Hug, T.; Lutz-Wahl, S.; Fischer, L. Heterologous expression and pro-peptide supported refolding of the high specific endopeptidase Lys-C (2016), Protein Expr. Purif., 118, 31-38 .
Organisms: Lysobacter enzymogenes, Lysobacter enzymogenes ATCC 27796
pH optimum: 9 (assay at) [Lysobacter enzymogenes]
Temperature optimum: 37 °C (assay at) [Lysobacter enzymogenes]
Cloning: gene lys-C, recombinant expression gene-optimized enzyme with a short artificial N-terminal pro-peptide MGSK in Escherichia coli strains JM109(DE3) and DSM 14459 from rhamnose-inducible expression vector pJOE to 560.3 U/l activity, the pre-N-pro gene is also cloned into pJOE, resulting in expression vector pNP-2, method optimization to over 58fold increased activity, overview [Lysobacter enzymogenes]
Renaturation: denatured and solubilized recombinant Lys-C without N-terminal pro-peptide is refolded at 0.0.25 mg/ml in glutathione, N-Tris(hydroxymethyl)methyl-3-aminopropanesulfonic acid (TAPS), NDSB-201 and GuHCl buffer, 4°C, 48 h, refolding protocoll overview [Lysobacter enzymogenes]
Names used: Lys-C [Lysobacter enzymogenes]